Data on one enzyme class from the literature (BRENDA)
Reaction: L-2,4-diaminobutanoate + 2-oxoglutarate = L-aspartate 4-semialdehyde + L-glutamate

Reaction and mechanism:
- L-2,4-diaminobutanoate + 2-oxoglutarate = L-aspartate 4-semialdehyde + L-glutamate (Involved in the formation of 1,3-diaminopropane in Haemophilus influenzae and Acinetobacter baumannii. A product of the ddc gene that also encodes L-2,4-diaminobutyrate decarboxylase in Acinetobacter baumannii. Differs from EC 2.6.1.46 diaminobutyrate-pyruvate transaminase, which has pyruvate as the amino-group acceptor); Acinetobacter baumannii [Ikai 1997, Ikai 1998]

Natural substrates and products:
- L-2,4-diaminobutanoate + 2-oxoglutarate -> L-aspartate 4-semialdehyde + L-glutamate; Paenibacillus lautus, Paenibacillus lautus Y412MC10 [Richter 2019]

Substrates and products:
- (Pl)EctB also catalyzes a GABA-TA-type reaction, EC 2.6.1.19, but with less activity; Paenibacillus lautus, Paenibacillus lautus Y412MC10 [Richter 2019]
- no substrates: L-alanine, L-aspartate, L-lysine; Halomonas elongata [Ono 1999]
- 4-aminobutanoate + 2-oxoglutarate <=> ? + L-glutamate (about 60% of the activity with L-2,4-diaminobutanoate); Halomonas elongata [Ono 1999]
- beta-alanine + 2-oxoglutaric acid -> ?; Acinetobacter baumannii [Ikai 1997]
- L-2,4-diaminobutanoate + 2-oxoglutarate -> L-aspartate 4-semialdehyde + L-glutamate; Halomonas elongata, Halomonas elongata DSM 2581 [Chen 2015]
- L-2,4-diaminobutanoate + 2-oxoglutarate -> L-aspartate 4-semialdehyde + L-glutamate (preferred enzyme); Paenibacillus lautus, Paenibacillus lautus Y412MC10 [Richter 2019]
- L-2,4-diaminobutanoate + 2-oxoglutarate <=> L-aspartate 4-semialdehyde + L-glutamate; Halomonas elongata [Ono 1999]
- L-2,4-diaminobutyric acid + 2-oxoglutaric acid -> L-glutamic acid + L-aspartic beta-semialdehyde; Haemophilus influenzae [Ikai 1998]
- L-2,4-diaminobutyric acid + 2-oxoglutaric acid <=> L-glutamic acid + L-aspartic beta-semialdehyde; Acinetobacter calcoaceticus, Acinetobacter johnsonii, Acinetobacter lwoffii, Acinetobacter baumannii, Acinetobacter genospecies, Acinetobacter haemolyticus, Acinetobacter junii, Acinetobacter radioresistens, Acinetobacter radioresistens IAM13186 [Ikai 1997, Ikai 1998]
- L-aspartate 4-semialdehyde + L-glutamate <=> L-2,4-diaminobutanoate + 2-oxoglutarate; Halomonas elongata [Ono 1999]
- L-aspartate 4-semialdehyde + L-homoserine <=> L-2,4-diaminobutanoate + 4-hydroxy-2-oxobutanoic acid (about 5% of the activity with L-glutamate); Halomonas elongata [Ono 1999]
- L-glutamic acid + L-aspartic beta-semialdehyde -> L-2,4-diaminobutyric acid + 2-oxoglutaric acid; Haemophilus influenzae [Ikai 1998]
- L-glutamic acid + L-aspartic beta-semialdehyde <=> L-2,4-diaminobutyric acid + 2-oxoglutaric acid; Acinetobacter calcoaceticus, Acinetobacter johnsonii, Acinetobacter lwoffii, Acinetobacter baumannii, Acinetobacter genospecies, Acinetobacter haemolyticus, Acinetobacter junii, Acinetobacter radioresistens, Acinetobacter radioresistens IAM13186 [Ikai 1997, Ikai 1998]
- L-lysine + oxaloacetic acid -> ?; Acinetobacter baumannii [Ikai 1997]
- L-ornithine + 2-oxoglutarate <=> ? + L-glutamate (about 6% of the activity with L-2,4-diaminobutanoate); Halomonas elongata [Ono 1999]
- L-ornithine + pyruvic acid -> ?; Acinetobacter baumannii [Ikai 1997]

Cofactors:
- pyridoxal 5'-phosphate; Halomonas elongata [Ono 1999]
- pyridoxal 5'-phosphate (PLP, residue Lys274 attaches the PLP cofactor to enzyme (Pl)EctB. The architecture of the PLP-binding site, formed by two monomeric subunits, overview); Paenibacillus lautus [Richter 2019]

Metals and ions:
- K+ (required); Halomonas elongata [Ono 1999]
- KCl (activates slightly at up to 350 mM, inhibits by 50% at 1.5 M); Paenibacillus lautus [Richter 2019]
- NaCl (activates slightly at up to 350 mM, inhibits by 50% at 1.25 M); Paenibacillus lautus [Richter 2019]

Inhibitors (-):
- KCl (activates slightly at up to 350 mM, inhibits by 50% at 1.5 M); Paenibacillus lautus [Richter 2019]
- NaCl (activates slightly at up to 350 mM, inhibits by 50% at 1.25 M); Paenibacillus lautus [Richter 2019]

KM:
- Michaelis-Menten kinetics; Paenibacillus lautus [Richter 2019]
- 0.04 mM for L-2,4-diaminobutanoate (mutant D180V/F320Y/Q325R , pH 8.5, 37°C); Halomonas elongata [Chen 2015]
- 0.07 mM for L-2,4-diaminobutanoate (mutant D180V, pH 8.5, 37°C); Halomonas elongata [Chen 2015]
- 0.09 mM for L-2,4-diaminobutanoate (wild-type, pH 8.5, 37°C); Halomonas elongata [Chen 2015]
- 0.21 mM for 2-oxoglutarate (mutant D180V/F320Y/Q325R , pH 8.5, 37°C); Halomonas elongata [Chen 2015]
- 0.43 mM for L-2,4-diaminobutanoate (pH 7.0, 45°C, recombinant enzyme); Paenibacillus lautus [Richter 2019]
- 0.53 mM for 2-oxoglutarate (mutant D180V, pH 8.5, 37°C); Halomonas elongata [Chen 2015]
- 1.07 mM for 2-oxoglutarate (wild-type, pH 8.5, 37°C); Halomonas elongata [Chen 2015]
- 1.46 mM for 2-oxoglutaric acid; Acinetobacter baumannii [Ikai 1997]
- 4.3 mM for L-2,4-diaminobutyric acid; Acinetobacter baumannii [Ikai 1997]
- 4.5 mM for L-aspartate 4-semialdehyde (pH 8.5, 25°C); Halomonas elongata [Ono 1999]
- 9.01 mM for 2-oxoglutarate (pH 7.0, 45°C, recombinant enzyme); Paenibacillus lautus [Richter 2019]
- 9.1 mM for L-glutamate (pH 8.5, 25°C); Halomonas elongata [Ono 1999]

kcat:
- 120 s-1 for L-2,4-diaminobutanoate (wild-type, pH 8.5, 37°C); Halomonas elongata [Chen 2015]
- 182 s-1 for L-2,4-diaminobutanoate (mutant D180V, pH 8.5, 37°C); Halomonas elongata [Chen 2015]
- 221 s-1 for L-2,4-diaminobutanoate (mutant D180V/F320Y/Q325R , pH 8.5, 37°C); Halomonas elongata [Chen 2015]
- 25.2 s-1 for 2-oxoglutarate (mutant D180V/F320Y/Q325R , pH 8.5, 37°C); Halomonas elongata [Chen 2015]
- 4.5 s-1 for 2-oxoglutarate (wild-type, pH 8.5, 37°C); Halomonas elongata [Chen 2015]
- 8.4 s-1 for 2-oxoglutarate (mutant D180V, pH 8.5, 37°C); Halomonas elongata [Chen 2015]

kcat/KM:
- 120 mM-1 s-1 for 2-oxoglutarate (mutant D180V/F320Y/Q325R , pH 8.5, 37°C); Halomonas elongata [Chen 2015]
- 1333 mM-1 s-1 for L-2,4-diaminobutanoate (wild-type, pH 8.5, 37°C); Halomonas elongata [Chen 2015]
- 16 mM-1 s-1 for 2-oxoglutarate (mutant D180V, pH 8.5, 37°C); Halomonas elongata [Chen 2015]
- 2601 mM-1 s-1 for L-2,4-diaminobutanoate (mutant D180V, pH 8.5, 37°C); Halomonas elongata [Chen 2015]
- 4 mM-1 s-1 for 2-oxoglutarate (wild-type, pH 8.5, 37°C); Halomonas elongata [Chen 2015]
- 5535 mM-1 s-1 for L-2,4-diaminobutanoate (mutant D180V/F320Y/Q325R , pH 8.5, 37°C); Halomonas elongata [Chen 2015]

Specific activity:
- 12 µmol/min/mg (pH 8.5, 25°C); Halomonas elongata [Ono 1999]

Function:
- structural homology modeling of (Pl)EctB using the crystal structure of the GABA transaminase from Arthrobacter aurescens (PDB ID 4ATP, EC 2.6.1.19) as template; Paenibacillus lautus [Richter 2019]
- evolution (EctB-type proteins are highly conserved); Paenibacillus lautus [Richter 2019]
- evolution (phylogenetic analysis of nucleotides and amino acids reveals that the ectA, B and C sequences of Bacillus clausii NIOT-DSB04 were conserved in many eubacteria); Alkalihalobacillus clausii [Anburajan 2019]
- metabolism (the enzyme is involved in ectoine biosynthesis. Ectoine is a compatible solute, serves as a protective compound in many halophilic eubacterial cells under stress); Alkalihalobacillus clausii [Anburajan 2019]

Source tissue:
- cell culture (growth at temperatures of up to 50°C); Paenibacillus lautus [Richter 2019]

Variants:
- D180V (about 2fold increase in ectoine production by strains harboring the ectABC gene cluster containing the mutant); Halomonas elongata [Chen 2015]
- D180V/E36V (double mutant displays less activity than mutant D180V); Halomonas elongata [Chen 2015]
- D180V/F320Y/Q325R (about 2.1-3.3fold increase in ectoine production by strains harboring the ectABC gene cluster containing the mutant); Halomonas elongata [Chen 2015]
- E36V (about 1.5fold increase in ectoine production by strains harboring the ectABC gene cluster containing the mutant); Halomonas elongata [Chen 2015]
- K274A (site-directed mutagenesis, the mutant is unable to bind cofactor PLP and ins catalytically inactive); Paenibacillus lautus [Richter 2019]
- K274H (site-directed mutagenesis, the mutant is unable to bind cofactor PLP and ins catalytically inactive. This amino acid substitution does not affect the quaternary assembly of the mutant protein); Paenibacillus lautus [Richter 2019]
- K274R (site-directed mutagenesis, the mutant is unable to bind cofactor PLP and ins catalytically inactive); Paenibacillus lautus [Richter 2019]

Subunits:
- hexamer (6 * 44000, SDS-PAGE); Halomonas elongata [Ono 1999]
- homotetramer (4 * 49100, recombinant Strep II-tagged enzyme, SDS-PAGE); Paenibacillus lautus [Richter 2019]
- tetramer (4 * 45000, SDS-PAGE); Acinetobacter baumannii [Ikai 1997]

Molecular weight:
- 188000 Da (native enzyme, gel filtration); Acinetobacter baumannii [Ikai 1997]
- 200000 Da (about, recombinant Strep II-tagged enzyme, gel filtration); Paenibacillus lautus [Richter 2019]
- 260000 Da (gel filtration); Halomonas elongata [Ono 1999]
- 44000 Da (6 * 44000, SDS-PAGE); Halomonas elongata [Ono 1999]
- 45000 Da (4 * 45000, SDS-PAGE); Acinetobacter baumannii [Ikai 1997]
- 47420 Da (deduced from nucleotide sequence); Acinetobacter baumannii [Ikai 1997]
- 49400 Da (predicted from amino acid sequence, gene HI0949); Haemophilus influenzae [Ikai 1998]
- 56200 Da (predicted from amino acid sequence, gene HI946); Haemophilus influenzae [Ikai 1998]

pH optimum:
- 6.5; Paenibacillus lautus [Richter 2019]
- 8.25-8.75; Acinetobacter baumannii [Ikai 1997]
- 8.5 (assay at); Alkalihalobacillus clausii [Anburajan 2019]
- 8.6; Halomonas elongata [Ono 1999]

pH range:
- 5.5-10 (40% of maximal activity within this range); Paenibacillus lautus [Richter 2019]

Temperature optimum:
- 20 °C (assay at); Alkalihalobacillus clausii [Anburajan 2019]
- 25 °C; Halomonas elongata [Ono 1999]
- 45 °C; Paenibacillus lautus [Richter 2019]

Temperature range:
- 10-60 °C (activity range, profile overview); Paenibacillus lautus [Richter 2019]

pI:
- 6.2 (isoelectric focussing); Halomonas elongata [Ono 1999]

Cloning:
- cloned into the expression vector pQE30 with a 6His-tag and expressed in Escherichia coli JM109 M15 cells; Alkalihalobacillus clausii [Anburajan 2019]
- Escherichia coli clone carrying the dat homolog of H. influenzae; Haemophilus influenzae [Ikai 1998]
- gene ectB, genetic structure, recombinant overexpression of codon-optimized version of (Pl)ectB as N-terminally Strep II-tagged protein from modified plasmid pLC52 in Escherichia coli strain BL21 and TOP 10 cells; Paenibacillus lautus [Richter 2019]
- homologs of dat detected by PCR amplification; Acinetobacter calcoaceticus, Acinetobacter johnsonii, Acinetobacter lwoffii, Acinetobacter genospecies, Acinetobacter haemolyticus, Acinetobacter junii, Acinetobacter radioresistens [Ikai 1997]
- identification and analysis of the dat gene encoding L-2,4-diaminobutyrate:2-ketoglutarate 4-aminotransferase with Escherichia coli transformants; Acinetobacter baumannii [Ikai 1997]

Purification:
- recombinant enzyme, overexpressed in Escherichia coli; Acinetobacter baumannii [Ikai 1997]
- recombinant Strep II-tagged enzyme from Escherichia coli by streptavidin-affinity chromatography; Paenibacillus lautus [Richter 2019]

Application:
- medicine; Acinetobacter baumannii [Ikai 1998]
- medicine (drug development, Acinetobacter sp. can be part of the normal flora of human skin but also of opportunistic infections like septicemia, pneumonia, endocarditis, meningitis, skin and wound sepsis or urinary tract infections, clinically important isolates show widespread and increasing resistance to many commonly used antibiotics); Acinetobacter calcoaceticus, Acinetobacter johnsonii, Acinetobacter lwoffii, Acinetobacter baumannii, Acinetobacter genospecies, Acinetobacter haemolyticus, Acinetobacter junii, Acinetobacter radioresistens [Ikai 1997]
- medicine (responsible for many human infections including otitis media, meningitis, epiglottis and pneumonia); Haemophilus influenzae [Ikai 1998]
- synthesis (production of ectoine in Escherichia coli. The Escherichia coli regulatory protein AraC is engineered to recognize ectoine as it snon-natural effector and to activate transcription upon ectoine binding. The ectoine biosynthetic cluster from Halomonas elongata is cloned into Escherichia coli. By engineering the rate-limiting enzyme L-2,4-diaminobutyric acid aminotransferase EctB, ectoine production and the specific activityof the EctB mutant are increased); Halomonas elongata [Chen 2015]

Enzyme: EC 2.6.1.76: diaminobutyrate-2-oxoglutarate transaminase.
Class: Transferases > Transferring nitrogenous groups > Transaminases
Synonyms: 2,4-diaminobutyrate 4-aminotransferase, 2,4-diaminobutyrate aminotransferase, DABA aminotransferase, DABA AT, DABA-AT, DABA:2-KG 4 aminotransferase, Diaminobutyrate transaminase, EctB, L-2,4-diaminobutyrate:2-ketoglutarate 4-aminotransferase, L-diaminobutyric acid transaminase
BRENDA pathways: threonine metabolism
KEGG pathways: Glycine, serine and threonine metabolism; Microbial metabolism in diverse environments
MetaCyc pathways: baumannoferrin biosynthesis; ectoine biosynthesis; ectoine degradation; norspermidine biosynthesis; pyoverdine I biosynthesis; rhizobactin 1021 biosynthesis
Protein:
- Acinetobacter baumannii, Acinetobacter calcoaceticus, Alkalihalobacillus clausii, Alkalihalobacillus clausii NIOT-DSB04 [Ikai 1997, Ikai 1998, Anburajan 2019]
- 3 ATCC 19004; Acinetobacter genospecies [Ikai 1997]
- ATCC 15309; Acinetobacter lwoffii [Ikai 1997]
- ATCC 17906; Acinetobacter haemolyticus [Ikai 1997]
- ATCC 17908; Acinetobacter junii [Ikai 1997]
- ATCC 17909; Acinetobacter johnsonii [Ikai 1997]
- IAM13186; Acinetobacter radioresistens, Acinetobacter radioresistens IAM13186 [Ikai 1997]
- Rd, types a, b, d, e, f; Haemophilus influenzae [Ikai 1998]
- D3EKC0 (isolated from the effluent of a hot spring in the Yellowstone National Park (United States)); Paenibacillus lautus, Paenibacillus lautus Y412MC10 [Richter 2019]
- ectB (O52250); Halomonas elongata [Ono 1999]
- ectB (O52250) (CGMCC 1.6329); Halomonas elongata, Halomonas elongata DSM 2581 [Chen 2015]
Names used:
- see also EC 2.6.1.19; Paenibacillus lautus [Richter 2019]
- (Pl)EctB; Paenibacillus lautus [Richter 2019]
- 2,4-diaminobutyrate aminotransferase; Halomonas elongata [Ono 1999]
- DABA aminotransferase; Halomonas elongata [Ono 1999]
- EctB; Halomonas elongata, Alkalihalobacillus clausii, Paenibacillus lautus [Chen 2015, Anburajan 2019, Richter 2019]

References:
[Ikai 1997] Ikai, H.; Yamamoto, S. Identification and analysis of a gene encoding L-2,4-diaminobutyrate:2-ketoglutarate 4-aminotransferase involved in the 1,3-diaminopropane production pathway in Acinetobacter baumannii (1997), J. Bacteriol., 179, 5118-5125.
[Ikai 1998] Ikai, H.; Yamamoto, S. Two genes involved in the 1,3-diaminopropane production pathway in Haemophilus influenzae (1998), Biol. Pharm. Bull., 21, 170-173.
[Ono 1999] Ono, H.; Sawada, K.; Khunajakr, N.; Tao, T.; Yamamoto, M.; Hiramoto, M.; Shinmyo, A.; Takano, M.; Murooka, Y. Characterization of biosynthetic enzymes for ectoine as a compatible solute in a moderately halophilic eubacterium, Halomonas elongata (1999), J. Bacteriol., 181, 91-99.
[Chen 2015] Chen, W.; Zhang, S.; Jiang, P.; Yao, J.; He, Y.; Chen, L.; Gui, X.; Dong, Z.; Tang, S.Y. Design of an ectoine-responsive AraC mutant and its application in metabolic engineering of ectoine biosynthesis (2015), Metab. Eng., 30, 149-155.
[Anburajan 2019] Anburajan, L.; Meena, B.; Vinithkumar, N.; Kirubagaran, R.; Dharani, G. Functional characterization of a major compatible solute in Deep Sea halophilic eubacteria of active volcanic Barren Island, Andaman and Nicobar Islands, India (2019), Infect. Genet. Evol., 73, 261-265 .
[Richter 2019] Richter, A.A.; Mais, C.N.; Czech, L.; Geyer, K.; Hoeppner, A.; Smits, S.H.J.; Erb, T.J.; Bange, G.; Bremer, E. Biosynthesis of the stress-protectant and chemical chaperon ectoine biochemistry of the transaminase EctB (2019), Front. Microbiol., 10, 2811 .